2-oxoadipate(in) + 2-oxoglutarate(out) = 2-oxoadipate(out) + 2-oxoglutarate(in)
Rhea reaction RHEA:71739

Left side:
- 2-oxoadipate [2-oxoadipate(2−)] (inside): CHEBI:57499; formula C6H6O5, charge -2; SMILES O=C([O-])CCCC(=O)C(=O)[O-]
- 2-oxoglutarate [2-oxoglutarate(2−)] (outside): CHEBI:16810; formula C5H4O5, charge -2; SMILES O=C([O-])CCC(=O)C(=O)[O-]
Right side:
- 2-oxoadipate [2-oxoadipate(2−)] (outside): CHEBI:57499; formula C6H6O5, charge -2; SMILES O=C([O-])CCCC(=O)C(=O)[O-]
- 2-oxoglutarate [2-oxoglutarate(2−)] (inside): CHEBI:16810; formula C5H4O5, charge -2; SMILES O=C([O-])CCC(=O)C(=O)[O-]
Reaction SMILES (left to right): O=C([O-])CCCC(=O)C(=O)[O-].O=C([O-])CCC(=O)C(=O)[O-]>>O=C([O-])CCCC(=O)C(=O)[O-].O=C([O-])CCC(=O)C(=O)[O-]
Status: approved, transport across a membrane, chemically balanced.
Cross-references: Reactome R-HSA-372480.4

Enzymes curated in Swiss-Prot (6 proteins, 6 organisms):
- Homo sapiens (Human): SLC25A21, Mitochondrial 2-oxodicarboxylate carrier (Q9BQT8; experimental; PMID:11083877)
- Bos taurus (Bovine): SLC25A21, Mitochondrial 2-oxodicarboxylate carrier (A0JN87; by similarity)
- Dictyostelium discoideum (Social amoeba): mcfT, Probable mitochondrial 2-oxodicarboxylate carrier (Q55GE2; by similarity)
- Mus musculus (Mouse): Slc25a21, Mitochondrial 2-oxodicarboxylate carrier (Q8BZ09; by similarity)
- Pongo abelii (Sumatran orangutan) (Pongo pygmaeus abelii): SLC25A21, Mitochondrial 2-oxodicarboxylate carrier (Q5RFB7; by similarity)
- Rattus norvegicus (Rat): Slc25a21, Mitochondrial 2-oxodicarboxylate carrier (Q99JD3; by similarity)

Literature: PMID:11083877
